MNXR97371: 23dhbsz3 Fe III transport via ABC system periplasm

Reaction: 2-3-dihydroxybenzoylserine trimer-Fe-III [side 1] + H(+) [side 1] + ADP [side 1] + phosphate [side 1] = 2-3-dihydroxybenzoylserine trimer-Fe-III [side 2] + ATP [side 1] + H2O [side 1]
Mass and charge balanced. Transport between compartments.
Compounds:
- 2-3-dihydroxybenzoylserine trimer-Fe-III (MNXM146250; biggM:fe3dhbzs3)
- H(+) (MNXM1; mnx:PROTON), H, charge 1, SMILES [H+]
- ADP (MNXM40333; chebi:456216), C10H12N5O10P2, charge -3, SMILES NC1=NC=NC2=C1N=CN2[C@@H]1O[C@H](COP(=O)([O-])OP(=O)([O-])[O-])[C@@H](O)[C@H]1O
- phosphate (MNXM9; chebi:43474), HO4P, charge -2, SMILES [H]OP(=O)([O-])[O-]
- ATP (MNXM3; chebi:30616), C10H12N5O13P3, charge -4, SMILES NC1=NC=NC2=C1N=CN2[C@@H]1O[C@H](COP(=O)([O-])OP(=O)([O-])OP(=O)([O-])[O-])[C@@H](O)[C@H]1O
- H2O (WATER; mnx:WATER), H2O, charge 0, SMILES [H]O[H]

The same reaction in each source database:
- BiGG DHBSZ3FEabcpp (23dhbsz3 Fe III transport via ABC system periplasm): ADP C10H12N5O10P2 [cytosol] + H+ [cytosol] + Phosphate [cytosol] + 2-3-dihydroxybenzoylserine trimer-Fe-III [cytosol] = ATP C10H12N5O13P3 [cytosol] + H2O H2O [cytosol] + 2-3-dihydroxybenzoylserine trimer-Fe-III [periplasm]
